# Carsatrin succinate (USAN)
KEGG drug D03412

Properties:
* Formula: C25H26F2N6OS. C4H6O4
* Exact mass: 614.2123
* Mol weight: 614.67

Efficacy:
* Cardiotonic

Cross-references:
* CAS: 132199-13-4
* PubChem: 17397552
* LigandBox: D03412
